2-Dehydropyranoses (cpd21865) in ModelSEED biochemistry

formula C6H10O6, charge 0; SMILES O=C1OC(CO)C(O)C(O)C1O; InChIKey PHOQVHQSTUBQQK-UHFFFAOYSA-N

Synonyms: a 2-dehydropyranose

MetaCyc 2-Dehydropyranoses

Formed in:
- Acceptor + Pyranoses <=> 2-Dehydropyranoses + Donor-H2 (rxn24532, EC 1.1.99.29)
- D-Hexose + Acceptor <=> 2-Dehydropyranoses + Donor-H2 (rxn43257)